Organisms with evidence: Arabidopsis thaliana col, Escherichia coli K-12 substr. MG1655, Glycine max, Lactococcus lactis, Oryza sativa, Pisum sativum, Saccharomyces cerevisiae, Solanum lycopersicum
Source: MetaCyc
The source copy stores no step order; order and directions below are inferred from shared metabolites.

Steps:
1. GTP + H2O => H+ + formate + 7,8-dihydroneopterin 3'-triphosphate (EC 3.5.4.16)
   enzyme: GTP cyclohydrolase [Drosophila melanogaster], encoded by pu (CG9441); inhibited by Ca2+, Mn2+, Mg2+
   enzyme: GTP cyclohydrolase, gene not recorded (protein GTP cyclohydrolase I subunit)
   enzyme: GTP cyclohydrolase [Homo sapiens], encoded by GCH1 (P30793)
   enzyme: GTP cyclohydrolase, gene not recorded (protein GTP cyclohydrolase I subunit); inhibited by GTP (allosteric)
   enzyme: GTP cyclohydrolase I [Escherichia coli], encoded by folE (b2153); cofactors: Zn2+; activated by K+; inhibited by a tetrahydrobiopterin (allosteric), guanosine tetraphosphate (competitive), ADP (competitive), dTTP (competitive), UTP (competitive), phosphate (uncompetitive), dGTP (competitive), GDP (competitive), ATP (competitive); located in cytosol
   enzyme: GTP cyclohydrolase [Bacillus subtilis], encoded by folEA (BSU22780); located in cytosol
   enzyme: GTP cyclohydrolase I [Solanum lycopersicum], encoded by AY069920
   enzyme: GTP cyclohydrolase I [Arabidopsis thaliana], encoded by AF489530
2. 7,8-dihydroneopterin 3'-triphosphate + H2O => H+ + 7,8-dihydroneopterin 3'-phosphate + diphosphate (EC 3.6.1.67)
   enzyme: dihydroneopterin triphosphate pyrophosphohydrolase [Lactococcus lactis], encoded by folQ (LL1156); activated by Mg2+ (allosteric)
   enzyme: dihydroneopterin triphosphate diphosphatase [Escherichia coli], encoded by nudB (b1865); cofactors: Mg2+; inhibited by diphosphate, dTTP, 7,8-dihydroneopterin 3'-phosphate; located in cytosol
   enzyme: dihydroneopterin triphosphate pyrophosphohydrolase [Arabidopsis thaliana], encoded by NUDT1 (At1g68760); located in cytosol
3. 7,8-dihydroneopterin 3'-phosphate + H2O => D-erythro-7,8-dihydroneopterin + phosphate (EC 3.6.1.-)
   no enzyme is linked to this step in the database
4. D-erythro-7,8-dihydroneopterin => glycolaldehyde + 6-(hydroxymethyl)-7,8-dihydropterin (EC 4.1.2.25)
   enzyme: dihydroneopterin aldolase [Methanocaldococcus jannaschii], encoded by mptD (MJ0408); cofactors: Mg2+
   enzyme: dihydroneopterin aldolase, gene not recorded
   enzyme: 7,8-dihydroneopterin aldolase, gene not recorded
   enzyme: dihydroneopterin aldolase [Escherichia coli], encoded by folB (b3058); located in cytosol
   enzyme: dihydroneopterin aldolase [Chlamydia trachomatis], encoded by folB (CT_614)
   enzyme: dihydroneopterin aldolase [Solanum lycopersicum], encoded by AY422466; located in cytosol
   enzyme: dihydroneopterin aldolase [Arabidopsis thaliana], encoded by FOLB1; located in cytosol
5. 6-(hydroxymethyl)-7,8-dihydropterin + ATP => H+ + (7,8-dihydropterin-6-yl)methyl diphosphate + AMP (EC 2.7.6.3)
   enzyme: ATP:2-amino-4-hydroxy-6-hydroxymethyl-7,8-dihydropteridine 6-diphosphotransferase, gene not recorded (protein HPPK/DHPS subunit); activated by Mg2+; inhibited by 7,8-dihydropteroate (competitive), EDTA
   enzyme: 2-amino-4-hydroxy-6-hydroxymethyldihydropteridine pyrophosphokinase [Chlamydia trachomatis], encoded by folKP (CT_613)
   enzyme: 2-amino-4-hydroxy-6-hydroxymethyldihydropteridine diphosphokinase [Escherichia coli], encoded by folK (b0142); cofactors: Mg2+; located in cytosol
   enzyme: 6-hydroxymethyl-7,8-dihydropterin pyrophosphokinase [Methanocaldococcus jannaschii], encoded by mptE (MJ1634); cofactors: Mg2+
   enzyme: 2-amino-4-hydroxy-6-hydroxymethyldihydropteridine diphosphokinase [Pisum sativum], encoded by HPPK/DHPS
6. chorismate + L-glutamine => 4-amino-4-deoxychorismate + L-glutamate (EC 2.6.1.85)
   enzyme: 4-amino-4-deoxychorismate synthase [Streptomyces venezuelae], encoded by cmlB (SVEN_0920)
   enzyme: 4-amino-4-deoxychorismate synthase [Streptomyces griseus], encoded by pabAB (P32483)
   enzyme: aminodeoxychorismate synthase [Arabidopsis thaliana], encoded by ADCS (At2g28880); located in mitochondrion
   enzyme: aminodeoxychorismate synthase [Solanum lycopersicum], encoded by ADCS (Solyc04g049360); located in chromoplast
   enzyme: 4-amino-4-deoxychorismate synthase [Escherichia coli], encoded by pabB (b1812) + pabA (b3360); cofactors: Mg2+; inhibited by 6-diazo-5-oxo-L-norleucine, (3S)-3-(1-carboxylatoethenoxy)cyclohepta-1,6-diene-1-carboxylate; located in cytosol
7. 4-amino-4-deoxychorismate => H+ + 4-aminobenzoate + pyruvate (EC 4.1.3.38)
   enzyme: 4-amino-4-deoxychorismate lyase [Streptomyces sp. FR-008], encoded by pabC-1 (Q6W5R4), pabC-2 (B8Y8J0); cofactors: pyridoxal 5'-phosphate
   enzyme: aminodeoxychorismate lyase [Escherichia coli], encoded by pabC (b1096); cofactors: pyridoxal 5'-phosphate; located in cytosol
   enzyme: aminodeoxychorismate lyase [Arabidopsis thaliana], encoded by ADCL (At5g57850); located in chloroplast
   enzyme: aminodeoxychorismate lyase, gene not recorded (protein ADCL subunits)
   enzyme: aminodeoxychorismate lyase [Solanum lycopersicum], encoded by ADCL
8. (7,8-dihydropterin-6-yl)methyl diphosphate + 4-aminobenzoate => 7,8-dihydropteroate + diphosphate (EC 2.5.1.15)
   enzyme: dihydropteroate synthase [Chlamydia trachomatis], encoded by folKP (CT_613)
   enzyme: dihydropteroate synthase [Escherichia coli], encoded by folP (b3177); cofactors: Mg2+; inhibited by 7,8-dihydropteroate (competitive), N-(4-aminobenzoyl)-L-glutamate (competitive), a diaryl sulfone derivative (competitive), a sulfonamide (competitive), a 5-nitroisocytosine derivative (competitive); located in cytosol
   enzyme: (2-amino-4-hydroxy-7,8-dihydropteridin-6-yl)methyl-diphosphate:4-aminobenzoate 2-amino-4-hydroxydihydropteridine-6-methenyltransferase, gene not recorded (protein HPPK/DHPS subunit); activated by Mg2+; inhibited by 7,8-dihydropteroate (competitive), EDTA
   enzyme: dihydropteroate synthase [Pisum sativum], encoded by HPPK/DHPS
   follows step 5
9. L-glutamate + 7,8-dihydropteroate + ATP => H+ + 7,8-dihydrofolate monoglutamate + phosphate + ADP (EC 6.3.2.12)
   enzyme: dihydrofolate synthetase [Escherichia coli], encoded by folC (b2315); inhibited by 7,8-dihydrofolate monoglutamate (competitive), dihydrohomopteroate (competitive), dihydro-10-thiopteroate (competitive), dihydroisopteroate (competitive); located in cytosol
   enzyme: dihydrofolate synthetase [Arabidopsis thaliana], encoded by DHFS (At5g41480); located in mitochondrion
   enzyme: folylpolyglutamate synthase [Homo sapiens], encoded by FPGS (Q05932); located in mitochondrion
10. a 7,8-dihydrofolate + NADPH + H+ => a tetrahydrofolate + NADP+ (EC 1.5.1.3)
   enzyme: dihydrofolate reductase [Thermotoga maritima], encoded by dyrA (TM_1641); activated by Na+, urea, K+; inhibited by Ca2+, trimethoprim, methotrexate
   enzyme: dihydrofolate reductase [Escherichia coli], encoded by folA (b0048); inhibited by 1-(p-butylphenyl)-2,2-dimethyl-4,6-diamino-1,2-dihydro-s-triazine, Ba2+, Mg2+, spermine, cadaverine, trimethoprim (competitive), 2,4-diamino-6-ethyl-5,3'-(2-trifluoromethyl-4-sulphonamidophenoxy)prop-1'-yloxypyrimidine, 5-[[4-methoxy-3-(phenylmethoxy)phenyl]methyl]-2,4-pyrimidinediamine, putrescine, Cs+, pyrimethamine (competitive), 1,4-bis-{[N-(1-imino-1-guanidino-methyl)]sulfanylmethyl}-3,6-dimethyl-benzene (competitive), Rb+, Na+, 2,4-diamino-6-ethyl-5,3'-(2-trifluoromethylphenoxy)prop-1'-yloxypyrimidine (competitive), methotrexate (competitive), 2,4-diamino-6-methyl-5,3'-(3-trifluoromethylphenoxy)prop-1'-yloxypyrimidine (competitive), K+, 2,4-diamino-6-methyl-5,3'-(3-nitrophenoxy)prop-1'-yloxypyrimidine (competitive), ethylenediamine, 2,4-diamino-6-methyl-5,3'-(2-trifluoromethylphenoxy)prop-1'-yloxypyrimidine (competitive), 2,4-diamino-6-ethyl-5,3'-(2-cyclohexylphenoxy)prop-1'-yloxypyrimidine (competitive), Ca2+, spermidine; located in cytosol
   enzyme: dihydrofolate reductase [Pisum sativum], encoded by dhfrts1 (Q8L6F0); inhibited by methotrexate
   enzyme: dihydrofolate reductase [Glycine max], encoded by DHFR-TS (P51820)
   enzyme: dihydrofolate reductase [Escherichia coli], encoded by folM (b1606); inhibited by methotrexate (competitive); located in cytosol
   enzyme: dihydrofolate reductase [Homo sapiens], encoded by DHFR (P00374), DHFRL1 (Q86XF0)

Genes (37): pu, GCH1, folE, folEA, AY069920, AF489530, folQ, nudB, NUDT1, mptD, folB, AY422466, FOLB1, folKP, folK, mptE, HPPK/DHPS, cmlB, pabAB, ADCS, pabB, pabA, pabC-1, pabC, pabC-2, ADCL, folP, folC, DHFS, FPGS, dyrA, folA, dhfrts1, DHFR-TS, folM, DHFR, DHFRL1

This is the pathway superpathway of tetrahydrofolate biosynthesis

Identifier: PWY-6612
Synonyms: folic acid biosynthesis; folate biosynthesis; THF biosynthesis
Pathway class: Folate Biosynthesis
Part of: superpathway of chorismate metabolism; superpathway of tetrahydrofolate biosynthesis and salvage
Sub-pathways: 4-aminobenzoate biosynthesis I; 6-hydroxymethyl-dihydropterin diphosphate biosynthesis I; tetrahydrofolate biosynthesis I
Linked pathways: chorismate -> chorismate biosynthesis I
Expected taxonomic range: Viridiplantae; Fungi; Bacteria
Key reactions: dihydrofolate reductase; dihydroneopterin aldolase
References: PMID 1916088, 9190084, 11744531, 11960743, 13906633, 12039964, 12644692, 11001804, 2736319, 3067148, 11752472, 405403

Summary:
General Background

Tetrahydrofolate (vitamin B9) and its derivatives, commonly termed folates, are essential cofactors that facilitate the transfer of one-carbon units from donor molecules into important biosynthetic pathways leading to methionine, purine, and pyrimidine biosynthesis. Folates also mediate the interconversion of serine and glycine, play a role in histidine catabolism [PMID 11001804], and in plants are also involved in photorespiration, amino acid metabolism and chloroplastic protein biosynthesis [PMID 11960743] [PMID 12644692].

Folates are abundant in green leaves, and folic acid was initially isolated from a large amount (four tons) of spinach leaves. The name folate is derived from the Latin folium (leaf) [PMID 3067148].

Folates are modified by the addition of glutamate moieties conjugated one to another via a series of γ-glutamyl links to form an oligo-γ-glutamyl tail. The polyglutamylated forms are usually preferred by the enzymes that use folates since the turnover rate of those compounds is markedly increased [PMID 9190084]. In addition, in eukaryotic cells the glutamylated forms of folate facilitate the retention of the vitamin within the cell and its subcellular compartments [PMID 1916088].

The product of this pathway, tetrahydropteroyl mono-L-glutamate (tetrahydropteroylmonoglutamate, H4PteGlu1, THF), is merely the parent structure of this large family of coenzymes. Members of the family differ in the oxidation state of the pteridine ring, the character of the one-carbon substituent at the N5 and N10 positions (see folate transformations I), and the number of conjugated glutamate residues (see folate polyglutamylation).

About This Pathway

This pathway for the de novo biosynthesis of folates is found in bacteria, fungi, and plants.

Folates are tripartite molecules and are made up of a pterin, 4-aminobenzoate and L-glutamate moieties. The first two are synthesized from GTP and chorismate, respectively. The first committed step catalyzed by GTP cyclohydrolase I converts GTP into 7,8-dihydroneopterin 3'-triphosphate. The triphosphate motif is removed by a still unknown process, and the resulting 7,8-dihydroneopterin is converted to 6-hydroxymethyl-7,8-dihydropterin by dihydroneopterin aldolase (FolB). The consecutive action of the FolK, FolP, FolC, and FolA enzymes finally produces the final product, tetrahydropteroyl mono-L-glutamate [PMID 12039964].

In plants the pterin moiety is formed from GTP in the cytosol, which couples to pABA (synthesized in plastids) in mitochondria followed by subsequent glutamylation and reduction steps which may take place in cytosol, mitochondria and plastids [PMID 11960743, 11752472]. The recent discovery that folylpolyglutamate synthases are present in cytosol, mitochondria and plastids with each of them encoded by a different gene in Arabidopsis thaliana [PMID 11752472] points to the fact that at least parts of the pathway can be carried out independently in those compartments.

In addition to the de novo pathway, many organisms also possess a salvage pathway that is used to re-synthesize tetrahydrofolate from breakdown products of folates in the cell, such as 5 or 10-formyl-tetrahydrofolate.

About Folates In Animals

While plants and many microorganisms can synthesize folate coenzymes by the de novo synthesis pathway, vertebrates are absolutely dependent on nutritional sources, making folate a vitamin. Food folates exist mainly as N5-methyl-tetrahydrofolate (N5-methyl-H4PteGlun) and N10-formyl-tetrahydrofolate (N10-formyl-H4PteGlun) [PMID 405403].

Polyglutamyl folates are hydrolyzed to folylmonoglutamates by γ-glutamyl hydrolase, and metabolized within the enterocyte into 5-methyl-H4PteGlu1. This monoglutamyl folate coenzyme is the plasma form of the vitamin [PMID 13906633, 2736319], and is transported to peripheral tissues where it is demethylated by the vitamin B12-dependent folylpolyglutamate γ-glutamyl hydrolase to monoglutamyl tetrahydrofolate (H4PteGlu1).

Insufficient supply of the vitamin in vertebrates leads to anemia in adults, and has been shown to cause neural tube malformation in human embryos [PMID 11744531]. In addition, folate defficiency has been linked to a number of other birth defects, several types of cancer, dementia, affective disorders, Down's syndrom, and serious conditions affecting pregnancy outcome (for a review, see [PMID 11001804]).
